Reaction: D-alanine + Und-PP-beta-D-GlcNAc-(1->4)-MurNAc-L-Ala-gamma-D-iGln-L-Lys-D-Ala = beta-D-GlcNAc-(1->4)-Mur2Ac(oyl-L-Ala-D-isoglutaminyl-L-Lys-D-Ala-D-Ala)-di-trans,octa-cis-undecaprenyl diphosphate + H2O
Mass and charge balanced.
Compounds:
- D-alanine (MNXM1105731; chebi:57416), C3H7NO2, charge 0, SMILES C[C@@H]([NH3+])C(=O)[O-]
- Und-PP-beta-D-GlcNAc-(1->4)-MurNAc-L-Ala-gamma-D-iGln-L-Lys-D-Ala (MNXM12372; metacycM:CPD-12305), C91H150N8O24P2, charge -2, SMILES CC(=O)N[C@H]1[C@H](O[C@H]2[C@H](O[C@H](C)C(=O)N[C@@H](C)C(=O)N[C@H](CCC(=O)N[C@@H](CCCC[NH3+])C(=O)N[C@H](C)C(=O)[O-])C(N)=O)[C@@H](NC(C)=O)[C@@H](OP(=O)([O-])OP(=O)([O-])OC/C=C(/C)CC/C=C(/C)CC/C=C(/C)CC/C=C(/C)CC/C=C(/C)CC/C=C(/C)CC/C=C(/C)CC/C=C(/C)CC/C=C(\C)CC/C=C(\C)CCC=C(C)C)O[C@@H]2CO)O[C@H](CO)[C@@H](O)[C@@H]1O
- beta-D-GlcNAc-(1->4)-Mur2Ac(oyl-L-Ala-D-isoglutaminyl-L-Lys-D-Ala-D-Ala)-di-trans,octa-cis-undecaprenyl diphosphate (MNXM1371526; chebi:62233), C94H155N9O25P2, charge -2, SMILES CC(=O)N[C@H]1[C@H](O[C@H]2[C@H](O[C@H](C)C(=O)N[C@@H](C)C(=O)N[C@H](CCC(=O)N[C@@H](CCCC[NH3+])C(=O)N[C@H](C)C(=O)N[C@H](C)C(=O)[O-])C(N)=O)[C@@H](NC(C)=O)[C@@H](OP(=O)([O-])OP(=O)([O-])OC/C=C(/C)CC/C=C(/C)CC/C=C(/C)CC/C=C(/C)CC/C=C(/C)CC/C=C(/C)CC/C=C(/C)CC/C=C(/C)CC/C=C(\C)CC/C=C(\C)CCC=C(C)C)O[C@@H]2CO)O[C@H](CO)[C@@H](O)[C@@H]1O
- H2O (WATER; mnx:WATER), H2O, charge 0, SMILES [H]O[H]

The same reaction in each source database:
- MetaCyc: Und-PP-[beta-D-GlcNAc-(1->4)]-MurNAc-L-Ala-gamma-D-iGln-L-Lys-D-Ala-D-Ala + H2O => Und-PP-beta-D-GlcNAc-(1->4)-MurNAc-L-Ala-gamma-D-iGln-L-Lys-D-Ala + D-alanine

Names: serine-type D-Ala-D-Ala carboxypeptidase
EC numbers: 3.4.16.4 (serine-type D-Ala-D-Ala carboxypeptidase)
Source identifiers: MetaCyc RXN-22582
MetaNetX MNXR199405
